Automatic matches of the figure's words to Homo sapiens gene names (unchecked): APP, GLA, IDE

Caption: Zinc metalloprotease activity in APP processing. (a) In the amyloidogenic pathway, the transmembrane APP is cleaved first by β-secretase (β) to form the soluble sAPPβ and the membrane-bound C99, which in turn is cleaved by γ-secretase (γ) to form AICD and the amyloidogenic Aβ peptides. The Aβ peptides are degraded by a number of zinc metalloproteases including NEP and IDE. In the nonamyloidogenic pathway, APP is cleaved first by the α-secretase (α) (zinc metalloprotease) to form the soluble sAPPα and the membrane bound C83, which is then cleaved by γ-secretase (γ) to form p3 and AICD. Zinc metalloproteases depicted in red. Representative amino acids from the degradation of Aβ are shown in single letter code. (b) Action of zinc metalloproteases on monomeric and aggregated forms of Aβ (modified from []). Aβ: Amyloid β; AICD: APP intracellular domain; APP: Amyloid precursor protein; ECE: Endothelin-converting enzyme; IDE: Insulin degrading enzyme; MMP: Matrix metalloprotease; NEP: Neprilysin.
Paper: The Role of Zinc in Alzheimer's Disease. Nicole T. Watt, et al. Int J Alzheimers Dis. 2011;2011:971021. PMC3010690, F2
Pathway figure: Zinc metalloprotease activity in APP processing
